# Antithrombin gamma (INN)
KEGG drug D10684
Also called: Antithrombin gamma (genetical recombination) (JAN); Acoalan (TN)

## Properties
* Type: Peptide
* Sequence: HGSPVDICTA KPRDIPMNPM CIYRSPEKKA TEDEGSEQKI PEATNRRVWE LSKANSRFAT TFYQHLADSK NDNDNIFLSP LSISTAFAMT KLGACNDTLQ QLMEVFKFDT ISEKTSDQIH FFFAKLNCRL YRKANKSSKL VSANRLFGDK SLTFNETYQD ISELVYGAKL QPLDFKENAE QSRAAINKWV SNKTEGRITD VIPSEAINEL TVLVLVNTIY FKGLWKSKFS PENTRKELFY KADGESCSAS MMYQEGKFRY RRVAEGTQVL ELPFKGDDIT MVLILPKPEK SLAKVEKELT PEVLQEWLDE LEEMMLVVHM PRFRIEDGFS LKEQLQDMGL VDLFSPEKSK LPGIVAEGRD DLYVSDAFHK AFLEVNEEGS EAAASTAVVI AGRSLNPNRV TFKANRPFLV FIREVPLNTI IFMGRVANPC VK (Disulfide bridge: 8-128, 21-95, 247-430)

## Efficacy
* Anticoagulant

## Class
* Blood modifier agent
* DG01950  Antithrombotic agent
* DG01709  Heparin anticoagulant
* DG03285  Antithrombin

## Classification
* Anatomical Therapeutic Chemical (ATC) classification > B BLOOD AND BLOOD FORMING ORGANS > B01 ANTITHROMBOTIC AGENTS > B01A ANTITHROMBOTIC AGENTS > B01AB Heparin group > B01AB02 Antithrombin III
* USP drug classification > Blood Products and Modifiers > Blood Component Deficiency/ Replacement > Blood Component Deficiency/ Replacement, Thrombosis > Antithrombin (Recombinant)
* Therapeutic category of drugs in Japan > 6  Agents against pathologic organisms and parasites > 63  Biological preparations > 634  Human blood preparations > 6349  Others
* Drug groups > Blood modifier agent > DG01950  Antithrombotic agent > DG01709  Heparin anticoagulant > DG03285  Antithrombin
* New drug approvals in Japan [br08318.html] > Drugs with new active ingredients
* New drug approvals in the USA, Europe and Japan [br08328.html] > Approval dates by FDA, EMA and PMDA

## Comment
* Recombinant human antithrombin
* Therapeutic category: 6349
* ATC code: B01AB02
* Product: D10684<JP>

## Cross-references
* CAS: 1311281-25-0
* PubChem: 254741645
